# Uncharacterized protein YegU (yegU, b2099, UniProt P76418)

Organism: Escherichia coli K-12 MG1655
EC: 3.2.2.-
General function: hydrolase activity

## Gene Ontology
Function: hydrolase activity